SynGO synapse annotation of Cyth1
GO-CAM causal activity model. Organism: Rattus norvegicus.
Rationale: Overexpressed GFP-tagged msec7-1 is localized to presynaptic regions in Xenopus neuromuscular junctions (Fig. 2). Overexpression of msec7-1 causes a translocation of ARF6 from endosomal compartments to the plasma membrane in HEK293 cells (Fig. 1). mSec7-1 contains a pleckstrin-homology domain, which mediates an enhancement of the GEF activity by its binding to PIP2.. Experimental description: - Fig.1 Expression vectors for full length rat msec7-1 were generated... - Fig. 2 Synaptic localization shown with Xenopus cell culture that overexpresses rat mSec.

Annotated activities:
1. activity of Cyth1 [cell-based assay, confocal microscopy, over expression analysis: PMID 9927699]
   occurs in: extrinsic component of presynaptic membrane (part of neuromuscular junction) [PMID 9927699]

Gene products: Cyth1